Hh-Wg-Egfr-one-level-reduced (GINsim logical model, repository ozlembahar/devo-logic)


Species
- Hh: symbol Hh_ex; levels 0-1; fixed
- Patched: symbol Ptc; levels 0-1. In the embryo, the distribution of Hh is regulated by the receptor Patched (Ptc).  In the absence of Hh binding, Ptc suppresses the function of Smoothened (Smo) (Taipale et al., 2002).  ﻿Although Ptc represses gsb expression in row 4 cells, this regulatory interaction is absent in row 5 cells and both genes are expressed.  ﻿Although Ptc represses gsbexpression in row 4 cells, this regulatory interaction is absent in row 5 cells and both genes are expressed (Fig. 4). The ability of cells in row 5 to express gsb, in spite of the presence of Ptc, enables these cells to assume row 5 rather than ro
- Smo: levels 0-1
- Pka: levels 0-1
- Ci: symbol Ci_act; levels 0-1. Cubitus interruptus (Ci) is the downstream transcription factor of Hh signalling (Hosono et al., 2003).  Ci exists in an activatory and an inhbitory forms.  Th node Ci here represents the activatory form. Hh signalling prmotes promotes the development of VM and FB via Ci (Azpiazu et al., 1996 ; Reichmann et al.,1998).
- Wg: levels 0-1
- Ci: symbol Ci_rep; levels 0-1. Cubitus interruptus (Ci) is the downstream transcription factor of Hh signalling (Hosono et al., 2003).  Ci exists in an activatory and an inhbitory forms.  Th node Ci here represents the activatory form. Hh signalling prmotes promotes the development of VM and FB via Ci (Azpiazu et al., 1996 ; Reichmann et al.,1998).
- Wg_ex: levels 0-1; fixed
- Fz: levels 0-1
- En: levels 0-1
- Hh: levels 0-1
- Spitz: symbol Spi; levels 0-1; fixed. The primary DER activating ligand is SPI (Spitz). SPI is responsible for DER activation in most tissues.  SPI is produced as an inactive membrane precursor and is ubiquitously expressed. The active secreted form of Spitz is produced by tightly regulated cleavage of the membrane-bound precursor.Even when expressed at high levels, the precursor form is inactive. The spatial and temporal pattern of DER activation thus depends on the regulated processing of SPI. SPI precursor is normally retained in the endoplasmic reticulum, before trafficking from the endoplasmic reticulum to the Golgi compartme
- Aos: levels 0-1; fixed
- Epidermal growth factor receptor: symbol Egfr; levels 0-1. DER (Drosophila Epidermal growth factor Receptor homolog), has been shown to fulfill multiple roles during  development. In the embryo, it plays a role in the establishment of ventral ectodermal fates and differentiation of the midline glial cells (Raz and Shilo, 1991, 1992), Malpighian tubule development (Baumann and Skaer, 1993), germ-band retraction, and head development (Schejter and Shilo, 1989; Clifford and Schiipbach 1990).  During imaginal disc development, DER was shown to be essential for the proliferation of disc cells (Clifford and  Schfpbach, 1990), vein and bristle formation in t
- Rolled or MAPK, dpERK: symbol Rl; levels 0-1. Rolled (RL) is essential to the proper functioning of the RAS signalling pathway. After phosphorylation by  DSOR1 and translocation in the nucleus, RL phosphorylates PNT, enabling it to activate pathway target genes.   Cells with a loss of function in rolled, as expected, produce the same cell-death phenotype as seen in an EGF loss of function [43]
- Pointed: symbol Pnt; levels 0-1
- pGro: levels 0-1
- Gro: levels 0-1
- ind: levels 0-1
- vnd: levels 0-1. ﻿We find that in vnd embryos, intermediate column markers are ectopically expressed in the ventral column. Ind is detected in both ventral and intermediate column neuroectoderm (Fig. 3B; Table 1) and neuroblasts (Fig. 3E; Table 1), although because some ventral neuroblasts do not form in vnd embryos, the intermediate column neu- roblasts often shift to a more ventral position (Fig. 3E). The intermediate column marker Huckebein is also de- tected in both the ventral and intermediate columns of row 3 neuroectoderm (Fig. 3H; Table 1) and neuroblasts (13% in the ventral column; n = 311 hemisegment
- msh: levels 0-1. ﻿where the msh domain is patterned due to repression of dpp  ﻿Strong repression of ind in dorsal neuro- ectodermal cells near the epidermal source of Dpp relieves Ind-dependent repression ofmsh in adorsal-most stripe ofneuroectodermal cells. Con- sistent with these genetic findings, biochemical studies have identified SEs mediating BMP re- pression in cis-regulatory modules (CRMs) of the msh versus ind genes. Mad/Med/Shn complexes bind with higher affinity to an SE site in the ind CRM than to those in the msh CRM (37). This difference in binding affinities is relevant in vivo because replacing
- Neural_ID: levels 0-1. ﻿the interaction between ptc, gsb, wg, and en/inv genes appears to occur only during neuroblast identity specification and not during neuroblast formation.  ﻿This is indicated by studies showing that, although the loss of NB4-2 identity in ptc mutants (in 70% of the hemisegments) is rescued by a simultaneous elimination of gsb, the failure in the formation of NB4-2 (in the remaining 30% of the hemisegments) is not.(20

Logical rules
- Patched: level 1 if not Hh_ex and not En; otherwise 0
   inputs: En (inhibits), Hh (Hh_ex) (inhibits)
   PMID 12192414
- Smo: level 1 if not Ptc; otherwise 0
   inputs: Patched (inhibits)
- Pka: level 1 if not Smo; otherwise 0
   inputs: Smo (inhibits)
- Ci (Ci_act): level 1 if Smo; otherwise 0
   inputs: Smo (activates)
   PMID 8985186, PMID 9435291
- Wg: level 1 if Ci_act; otherwise 0
   inputs: Ci (Ci_act) (activates)
- Ci (Ci_rep): level 1 if Pka; otherwise 0
   inputs: Pka (activates)
   PMID 8985186, PMID 9435291
- Fz: level 1 if Wg_ex; otherwise 0
   inputs: Wg_ex (activates)
- En: level 1 if Ci_act or Fz; otherwise 0
   inputs: Fz (activates), Ci (Ci_act) (activates)
- Hh: level 1 if En and not Ci_rep; otherwise 0
   inputs: Ci (Ci_rep) (inhibits), En (activates)
- Epidermal growth factor receptor: level 1 if Spi and not Aos; otherwise 0
   inputs: Aos (inhibits), Spitz (activates)
   PMID 2515109, PMID 1820687, PMID 1576953, PMID 18369317
- Rolled or MAPK, dpERK: level 1 if Egfr; otherwise 0
   inputs: Epidermal growth factor receptor (activates)
   PMID 16600911
- Pointed: level 1 if Rl; otherwise 0
   inputs: Rolled or MAPK, dpERK (activates)
- pGro: level 1 if Rl or pGro; otherwise 0
   inputs: Rolled or MAPK, dpERK (activates), pGro (activates)
- Gro: level 1 if not pGro; otherwise 0
   inputs: pGro (inhibits)
- ind: level 1 if not vnd and not Gro and En; otherwise 0
   inputs: vnd (inhibits), Gro (inhibits), En (activates)
- vnd: level 1 if Pnt and not ind; otherwise 0
   inputs: ind (inhibits), Pointed (activates)
- msh: level 1 if not vnd and not ind; otherwise 0
   inputs: ind (inhibits), vnd (inhibits)
- Neural_ID: level 1 if msh or ind or vnd; otherwise 0
   inputs: ind (activates), vnd (activates), msh (activates)